CDKN2D (cyclin-dependent kinase inhibitor 2D (p19, inhibits CDK4))
Signalling relations curated in SPIKE. Organism: Homo sapiens.

Member of: CDKN2s (family)
Upstream: MYC inhibits (-) CDKN2D by transcription regulation. MYC putative target genes [Zeller 2006, PMID 17093053]
Upstream: FOXO1 regulates (effect not stated) CDKN2D by transcription regulation [Katayama 2008, PMID 17873901]
Upstream: FOXO3 activates (+) CDKN2D by transcription regulation [Katayama 2008, PMID 17873901]
Upstream: RARA regulates (effect not stated) CDKN2D by transcription regulation [Tavera-Mendoza 2006, PMID 16322758]
Downstream: CDKN2D activates (+) CDK6 by physical interaction [Sherr 2006, PMID 16915296]
Downstream: CDKN2D activates (+) CDK4 by physical interaction [Sherr 2006, PMID 16915296]
Interacts with: CDK6 (IP) [PMID 16713569]; TBC1D17 (IP) [PMID 16189514]; CDKN1A [PMID 17287518]; CDK4 (IP) [PMID 16189514]